(hydroxyamino)benzene mutase
KEGG ortholog K01865
Symbol: hab
EC: 5.4.4.1

Reactions catalysed:
  2-Aminophenol <=> Hydroxylaminobenzene (R05383)

Pathways:
  Aminobenzoate degradation (map00627)
  Microbial metabolism in diverse environments (map01120)

Functional classification:
  Enzymes > 5. Isomerases > 5.4  Intramolecular transferases > 5.4.4  Transferring hydroxy groups > 5.4.4.1  (hydroxyamino)benzene mutase

Genes in model organisms:
  Mycobacterium tuberculosis H37Rv: hab

Cross-references:
  GO: 0018824

References:
  Davis JK et al. Sequence analysis and initial characterization of two isozymes of hydroxylaminobenzene mutase from Pseudomonas pseudoalcaligenes JS45. Appl Environ Microbiol 66:2965-71 (2000) doi:10.1128/AEM.66.7.2965-2971.2000
